Pathway: nicotine biosynthesis
Organism: Nicotiana glauca (Glaucous tobacco) (Tree tobacco)

Class: Alkaloid biosynthesis

Member: Isoflavone reductase homolog A622, gene A622, UniProt B7UEU8, EC 1.3.1.-
  Location: Cytoplasm
  Function: NADPH-binding protein (PubMed:19011764). Involved in the biosynthesis of pyridine alkaloid natural products, leading mainly to the production of anabasine, anatabine, nicotine and nornicotine, effective deterrents against herbivores with antiparasitic and pesticide properties (neurotoxins); nornicotine serves as the precursor in the synthesis of the carcinogen compound N'-nitrosonornicotine (NNN) (PubMed:19011764, PubMed:31276744). Reductase involved in a late step of tobacco alkaloid biosynthesis (PubMed:19011764). Triggers either the formation of a nicotinic acid-derived precursor or the final condensation reaction of tobacco alkaloids (PubMed:19011764).
  Evidence for the pathway: experimental (PMID:19011764)
Member: Ornithine decarboxylase, chloroplastic, gene ODC, UniProt E0WN94, EC 4.1.1.17
  L-ornithine + H(+) = putrescine + CO2 [RHEA:22964]
  Cofactors: pyridoxal 5'-phosphate
  Location: Plastid, chloroplast
  Function: Involved in the biosynthesis of pyridine alkaloid natural products, leading mainly to the production of anabasine, anatabine, nicotine and nornicotine, effective deterrents against herbivores with antiparasitic and pesticide properties (neurotoxins); nornicotine serves as the precursor in the synthesis of the carcinogen compound N'-nitrosonornicotine (NNN) (PubMed:21232776). Catalyzes the first and rate-limiting step of polyamine biosynthesis that converts ornithine into putrescine, which is the precursor for the polyamines, spermidine and spermine (By similarity). Polyamines are essential for cell proliferation and are implicated in cellular processes, ranging from DNA replication to apoptosis (By similarity).
  Evidence for the pathway: experimental (PMID:21232776)
Member: Quinolinate phosphoribosyltransferase [decarboxylating] 1, gene QPT1, UniProt B2RFT0, EC 2.4.2.19
  quinolinate + 5-phospho-alpha-D-ribose 1-diphosphate + 2 H(+) => nicotinate beta-D-ribonucleotide + CO2 + diphosphate [RHEA:12733] PMID:22525250
  Function: Involved in the biosynthesis of pyridine alkaloid natural products, leading mainly to the production of anabasine, anatabine, nicotine and nornicotine, effective deterrents against herbivores with antiparasitic and pesticide properties (neurotoxins); nornicotine serves as the precursor in the synthesis of the carcinogen compound N'-nitrosonornicotine (NNN) (Probable) (PubMed:31276744). Involved in the catabolism of quinolinic acid (QA) (Probable).
  Evidence for the pathway: curator inference (PMID:22525250)
Member: Quinolinate phosphoribosyltransferase [decarboxylating] 2, mitochondrial, gene QPT2, UniProt B2RFS9, EC 2.4.2.19
  quinolinate + 5-phospho-alpha-D-ribose 1-diphosphate + 2 H(+) => nicotinate beta-D-ribonucleotide + CO2 + diphosphate [RHEA:12733] PMID:22525250
  Location: Mitochondrion
  Evidence for the pathway: curator inference (PMID:22525250)
